MNXR161076: Phospholipid: diacylglycerol acyltransferase (22:6(4Z,7Z,10Z,13Z,16Z,19Z)/20:5(5Z,8Z,11Z,14Z,17Z)/22:6(4Z,7Z,10Z,13Z,16Z,19Z))

Reaction: 1,2-Diacyl-sn-glycerol(22:6(4Z,7Z,10Z,13Z,16Z,19Z)/20:5(5Z,8Z,11Z,14Z,17Z)) + Phosphatidylethanolamine(16:0/22:6(4Z,7Z,10Z,13Z,16Z,19Z)) = Triacylglycerol (22:6(4Z,7Z,10Z,13Z,16Z,19Z)/20:5(5Z,8Z,11Z,14Z,17Z)/22:6(4Z,7Z,10Z,13Z,16Z,19Z)) + 1-hexadecanoyl-sn-glycero-3-phosphoethanolamine
Not balanced or not checked.
Compounds:
- 1,2-Diacyl-sn-glycerol(22:6(4Z,7Z,10Z,13Z,16Z,19Z)/20:5(5Z,8Z,11Z,14Z,17Z)) (MNXM1091585; biggM:12dgr226n3205n3)
- Phosphatidylethanolamine(16:0/22:6(4Z,7Z,10Z,13Z,16Z,19Z)) (MNXM1093854; biggM:pe160226n3)
- Triacylglycerol (22:6(4Z,7Z,10Z,13Z,16Z,19Z)/20:5(5Z,8Z,11Z,14Z,17Z)/22:6(4Z,7Z,10Z,13Z,16Z,19Z)) (MNXM1094236; biggM:tag226n3205n3226n3)
- 1-hexadecanoyl-sn-glycero-3-phosphoethanolamine (MNXM32511; chebi:73004), C21H44NO7P, charge 0, SMILES CCCCCCCCCCCCCCCC(=O)OC[C@@H](O)COP(=O)([O-])OCC[NH3+]

The same reaction in each source database:
- BiGG PLDAGAT_DHA_EPA_DHA_PE_10_c (Phospholipid: diacylglycerol acyltransferase (22:6(4Z,7Z,10Z,13Z,16Z,19Z)/20:5(5Z,8Z,11Z,14Z,17Z)/22:6(4Z,7Z,10Z,13Z,16Z,19Z))): 1-Acyl-sn-glycero-3-phosphoethanolamine (n-C16:0) + Triacylglycerol (22:6(4Z,7Z,10Z,13Z,16Z,19Z)/20:5(5Z,8Z,11Z,14Z,17Z)/22:6(4Z,7Z,10Z,13Z,16Z,19Z)) = 1,2-Diacyl-sn-glycerol(22:6(4Z,7Z,10Z,13Z,16Z,19Z)/20:5(5Z,8Z,11Z,14Z,17Z)) + Phosphatidylethanolamine(16:0/22:6(4Z,7Z,10Z,13Z,16Z,19Z))
